A biochemical reaction

Equation
L-Sorbose + Acceptor <=> 5-Dehydro-D-fructose + Reduced acceptor

Compounds
* Acceptor (C00028)
* Reduced acceptor (C00030)
* L-Sorbose (C00247, C6H12O6)
* 5-Dehydro-D-fructose (C00273, C6H10O6)

Substrate-product pairs
* L-Sorbose / 5-Dehydro-D-fructose (RC00101)

Name of this reaction: L-sorbose:acceptor 5-oxidoreductase
KEGG reaction R01696

Enzymes
* sorbose dehydrogenase (EC 1.1.99.12)

Cross-references
* RHEA: 14716
